Relations of Homo sapiens SPATA13-AS1 in Comparative Toxicogenomics Database, through Pathway Commons

SPATA13-AS1 is affected by S-(1,2-dichlorovinyl)-L-cysteine [PMID 35811015].